Organism: Daucus carota (Wild carrot)

Sub-pathway: malonyl-CoA from acetyl-CoA
Step 1 of 1: Acetyl-coenzyme A carboxylase carboxyl transferase subunit beta, chloroplastic, gene accD, UniProt Q0G9V3, EC 2.1.3.15
  N(6)-carboxybiotinyl-L-lysyl-[protein] + acetyl-CoA = N(6)-biotinyl-L-lysyl-[protein] + malonyl-CoA [RHEA:54728]
  Cofactors: Zn(2+)
  Location: Plastid, chloroplast stroma
  Function: Component of the acetyl coenzyme A carboxylase (ACC) complex. Biotin carboxylase (BC) catalyzes the carboxylation of biotin on its carrier protein (BCCP) and then the CO(2) group is transferred by the transcarboxylase to acetyl-CoA to form malonyl-CoA.
  Evidence for the pathway: by sequence model

Pathway: malonyl-CoA biosynthesis (lipid metabolism) in Daucus carota (Wild carrot).
